Reaction: (10aS)-10,10a-Dihydrophenazine-1-carboxylate <=> 5,10-Dihydrophenazine-1-carboxylate
KEGG reaction R11576

[Equation]
(10aS)-10,10a-Dihydrophenazine-1-carboxylate <=> 5,10-Dihydrophenazine-1-carboxylate

[Compounds]
- 5,10-Dihydrophenazine-1-carboxylate (C20981, C13H10N2O2)
- (10aS)-10,10a-Dihydrophenazine-1-carboxylate (C21412, C13H10N2O2)

[Substrate-product pairs]
- 5,10-Dihydrophenazine-1-carboxylate / (10aS)-10,10a-Dihydrophenazine-1-carboxylate (RC03478)

[Pathways]
- Phenazine biosynthesis (map00405)
- Metabolic pathways (map01100)
- Biosynthesis of secondary metabolites (map01110)

[Modules]
- Pyocyanine biosynthesis, chorismate => pyocyanine (M00835)

[Comment]
- spontaneous

[Cross-references]
- RHEA: 49955
